Predicted human protein complexes, hu.MAP 2.0, confidence level 2 of 5 (1 is the highest)

Complex 00670: GSTO1, PARK7, NIT1
Complex 00682: SMYD3, HSP90AB4P
Complex 00685: CCNYL1, CDK16, CILK1, CDK18
Complex 00691: HSPBP1, NT5C2
Complex 00695: BBS1, BBS9, BBS4, BBS2, TTC8, BBS7, BBS5
Complex 00698: C1orf50, DPP3, AHCY
Complex 00709: TIAL1, KHSRP, CRYZ
Complex 00710: HIF1A, MYH6
Complex 00715: NUDT16L1, NUDT16
Complex 00720: KATNBL1, KATNA1, KATNB1
Complex 00727: IFNA7, IFNA8, IFNA4
Complex 00742: DBF4B, CDC7
Complex 00743: SEC11A, SPCS2, SPCS3, SPCS1
Complex 00744: MLST8, MTOR
Complex 00745: TBC1D3C, TBC1D3F
Complex 00749: PDHA2, PDK3
Complex 00760: TSPYL4, DFFA, DFFB
Complex 00762: NAP1L2, RRP9, TGS1, NHP2, FBL
Complex 00764: QRSL1, GATB, GATC
Complex 00768: NABP2, INIP
Complex 00776: CCAR1, ZYX
Complex 00787: GOT2, CRYZ, ACO2, PGM1
Complex 00793: PSMA7, PSMB6, PSMB2, PSMA3, PSMA6, PSMA5, PSMA4, PSMB8, PSMB1, PSMA2, PSMA1, PSMB7, PSMA8, PSME4, POMP
Complex 00797: TBC1D31, CCDC77
Complex 00798: HNRNPUL2, NUSAP1, KPNB1
Complex 00808: RNF213, SCN2B
Complex 00824: CAMKMT, COL1A2
Complex 00825: XRCC1, POLB, LIG3, PNKP, TDP1
Complex 00827: FRRS1L, TBRG4
Complex 00830: KDM1B, ASXL2, MBD6
Complex 00837: SNAP29, GOSR1, VAMP2, STX7, STX8
Complex 00839: POLR1B, POLR1F, POLR1A, POLR1G, POLR1E
Complex 00840: TENT5A, FNDC3A, FNDC3B
Complex 00845: SRSF5, SRSF4, SRSF6
Complex 00848: FAM149B1, TBC1D32
Complex 00859: COL5A1, PTPN2
Complex 00860: PABPC3, ZC3H3
Complex 00861: EYA1, EYA4, SIX1
Complex 00863: NPHP3, SNX11
Complex 00868: SNRPB, SNRPG